EC 4.1.3.39: 4-hydroxy-2-oxovalerate aldolase (BRENDA)
Reaction: (S)-4-hydroxy-2-oxopentanoate = acetaldehyde + pyruvate
Class: Lyases > Carbon-carbon lyases > Oxo-acid-lyases
Synonyms: 4-hydroxy-2-ketovalerate aldolase, 4-hydroxy-2-ketovalerate aldolase-aldehyde dehydrogenase (acylation), BphI, class II pyruvate aldolase BphI, DmpFG, HOA, HsaF, MhpE, pyruvate aldolase
BRENDA pathways: 3-phenylpropionate degradation; 4-hydroxyphenylacetate degradation; aerobic toluene degradation; gluconeogenesis; phenol degradation
KEGG pathways: Benzoate degradation; Microbial metabolism in diverse environments; Pentose and glucuronate interconversions; Phenylalanine metabolism; Pyruvate metabolism
MetaCyc pathways: 2-hydroxypenta-2,4-dienoate degradation; 4-hydroxyphenylacetate degradation; D-xylose degradation IV; D-xylose degradation to ethylene glycol (engineered); methylgallate degradation; protocatechuate degradation I (meta-cleavage pathway); syringate degradation

Powlowski, J.; Sahlman, L.; Shingler, V. Purification and properties of the physically associated meta-cleavage pathway enzymes 4-hydroxy-2-ketovalerate aldolase and aldehyde dehydrogenase (acylating) from Pseudomonas sp. strain CF600 (1993), J. Bacteriol., 175, 377-385.
Organisms: Pseudomonas sp., Pseudomonas sp. CF 600
Protein: gene dmpG [Pseudomonas sp., Pseudomonas sp. CF 600]
Natural substrates and products: 4-hydroxy-2-oxovalerate -> pyruvate + acetaldehyde [Pseudomonas sp.]
Substrates and products: 4-hydroxy-2-oxovalerate -> pyruvate + acetaldehyde (the enzyme utilizes the L-(S)-isomer or the racemate) [Pseudomonas sp.]; the enzyme acts in an enzyme complex with the aldehyde dehydrogenase, EC 1.2.1.10, which acts on acetaldehyde to form acetyl-CoA [Pseudomonas sp.]
Metals and ions: Mn2+ (stimulates 6-8fold at 1 mM) [Pseudomonas sp.]; no effect by Mg2+ and Ca2+ [Pseudomonas sp.]
Activators (+): NAD+ (stimulates slightly) [Pseudomonas sp.]; NADH (stimulates) [Pseudomonas sp.]
Inhibitors (-): Zn2+ (strong inhibition) [Pseudomonas sp.]
Specific activity: 4.2 µmol/min/mg (purified enzyme) [Pseudomonas sp.]
Subunits: the enzyme is encoded in the dmp operon with aldehyde dehydrogenase, EC 1.2.1.10, with which it forms an enzyme complex [Pseudomonas sp.]; tetramer (2 * 35000 + 2 * 40000, enzyme complex of aldehyde dehydrogenase and 4-hydroxy-2-ketovalerate aldolase, SDS-PAGE) [Pseudomonas sp.]
Molecular weight: 35000 Da (2 * 35000 + 2 * 40000, enzyme complex of aldehyde dehydrogenase and 4-hydroxy-2-ketovalerate aldolase, SDS-PAGE) [Pseudomonas sp.]; 40000 Da (2 * 35000 + 2 * 40000, enzyme complex of aldehyde dehydrogenase and 4-hydroxy-2-ketovalerate aldolase, SDS-PAGE) [Pseudomonas sp.]; 148000 Da (enzyme in complex with aldehyde dehydrogenase, EC 1.2.1.10, gel filtration) [Pseudomonas sp.]
pH optimum: 8.5-9 [Pseudomonas sp.]
pH range: 6.5-9 [Pseudomonas sp.]
Temperature optimum: 25 °C (assay at) [Pseudomonas sp.]
Storage: -80°C, purified native enzyme, stable for at least 6 months [Pseudomonas sp.]; 4-6°C, purified native enzyme, stable for at least 6 days [Pseudomonas sp.]
Cloning: gene dmpG encodes the enzyme in the dmp operon together with aldehyde dehydrogenase, EC 1.2.1.10, with which it forms an enzyme complex [Pseudomonas sp.]
Purification: co-purification with aldehyde dehydrogenase, EC 1.2.1.10, to homogeneity in a 5-step chromatographic procedure [Pseudomonas sp.]
Names used: 4-hydroxy-2-ketovalerate aldolase [Pseudomonas sp.]; HOA [Pseudomonas sp.]

Manjasetty, B.A.; Croteau, N.; Powlowski, J.; Vrielink, A. Crystallization and preliminary x-ray analysis of dmpFG-encoded 4-hydroxy-2-ketovalerate aldolase-aldehyde dehydrogenase (acylating) from Pseudomonas sp. strain CF600 (2001), Acta Crystallogr. Sect. D, 57, 582-585.
Organisms: Pseudomonas sp., Pseudomonas sp. CF 600
Protein: dmpFG-encoded 4-hydroxy-2-ketovalerate aldolase/aldehyde dehydrogenase (acylating), EC 1.2.1.10 [Pseudomonas sp., Pseudomonas sp. CF 600]
Reaction and mechanism: (S)-4-hydroxy-2-oxopentanoate = acetaldehyde + pyruvate (reaction mechanism) [Pseudomonas sp.]
Natural substrates and products: 4-hydroxy-2-oxovalerate -> pyruvate + acetaldehyde (last but one step in meta-cleavage pathway for catechol degradation) [Pseudomonas sp., Pseudomonas sp. CF 600]; the enzyme acts in an enzyme complex with the aldehyde dehydrogenase, EC 1.2.1.10, performs the final step in meta-cleavage pathway for catechol degradation [Pseudomonas sp., Pseudomonas sp. CF 600]
Substrates and products: 4-hydroxy-2-oxovalerate -> pyruvate + acetaldehyde [Pseudomonas sp., Pseudomonas sp. CF 600]; the enzyme acts in an enzyme complex with the aldehyde dehydrogenase, EC 1.2.1.10, which acts on acetaldehyde to form acetyl-CoA, product channeling mechanism [Pseudomonas sp., Pseudomonas sp. CF 600]
Subunits: the enzyme forms a heterodimer of 71 kDa with the aldehyde dehydrogenase, EC 1.2.1.10 [Pseudomonas sp.]
Crystal structure: purified enzyme complex of 4-hydroxy-2-ketovalerate aldolase and aldehyde dehydrogenase (acylating), protein solution contains 9 mg/ml protein in 50 mM Tris-HCl, pH 7.4, 1 mM DTT, and 2 mM NAD+, mixing of equal volumes of 0.001 ml of protein and reservoir solutions, the latter contains 15% PEG 8000, 100 mM ammonium sulfate, and 100 mM PIPES, pH 7.5, 3 days, soaking of crystals in 5 mM samarium acetate and 0.25 mM PCMBS, X-ray diffraction structure determination and analysis at 2.1 A resolution [Pseudomonas sp.]
Purification: co-purification with aldehyde dehydrogenase, EC 1.2.1.10, to homogeneity in a 3-step chromatographic procedure involving NAD+ affinity chromatography [Pseudomonas sp.]
Names used: DmpFG [Pseudomonas sp.]

Manjasetty, B.A.; Powlowski, J.; Vrielink, A. Crystal structure of a bifunctional aldolase-dehydrogenase: sequestering a reactive and volatile intermediate (2003), Proc. Natl. Acad. Sci. USA, 100, 6992-6997.
Organisms: Pseudomonas sp., Pseudomonas sp. CF 600
Protein: dmpFG-encoded 4-hydroxy-2-ketovalerate aldolase/aldehyde dehydrogenase (acylating), EC 1.2.1.10 [Pseudomonas sp., Pseudomonas sp. CF 600]
Reaction and mechanism: (S)-4-hydroxy-2-oxopentanoate = acetaldehyde + pyruvate (active site structure, molecular channeling of substrate and intermediate) [Pseudomonas sp.]
Natural substrates and products: 4-hydroxy-2-oxovalerate -> pyruvate + acetaldehyde (last but one step in meta-cleavage pathway for catechol degradation) [Pseudomonas sp.]; the enzyme acts in an enzyme complex with the aldehyde dehydrogenase, EC 1.2.1.10, performs the final step in meta-cleavage pathway for catechol degradation [Pseudomonas sp., Pseudomonas sp. CF 600]
Substrates and products: 4-hydroxy-2-oxovalerate -> pyruvate + acetaldehyde [Pseudomonas sp., Pseudomonas sp. CF 600]; the enzyme acts in an enzyme complex with the aldehyde dehydrogenase, EC 1.2.1.10, which acts on acetaldehyde to form acetyl-CoA, molecular channeling of substrate and intermediate [Pseudomonas sp., Pseudomonas sp. CF 600]
Subunits: dimer (1 * 32500 + 1 * 37500, active unit is an enzyme complex of aldehyde dehydrogenase and 4-hydroxy-2-ketovalerate aldolase, SDS-PAGE and crystal structure) [Pseudomonas sp.]; enzyme complex structure analysis [Pseudomonas sp.]
Molecular weight: 32500 Da (1 * 32500 + 1 * 37500, active unit is an enzyme complex of aldehyde dehydrogenase and 4-hydroxy-2-ketovalerate aldolase, SDS-PAGE and crystal structure) [Pseudomonas sp.]; 37500 Da (1 * 32500 + 1 * 37500, active unit is an enzyme complex of aldehyde dehydrogenase and 4-hydroxy-2-ketovalerate aldolase, SDS-PAGE and crystal structure) [Pseudomonas sp.]
Crystal structure: purified selenomethionine-labeled enzyme complex of 4-hydroxy-2-ketovalerate aldolase and aldehyde dehydrogenase (acylating), protein solution contains 9 mg/ml protein in 50 mM Tris-HCl, pH 7.4, 1 mM DTT, and 2 mM NAD+, mixing of equal volumes of 0.001 ml of protein and reservoir solutions, the latter contains 18% PEG 8000, 100 mM ammonium sulfate, and 100 mM PIPES, pH 7.5, 3 days, crystals are used for microseeding, cryoprotection by soaking in mother liquor with 20% v/v 2-methyl-2,4-pentanediol, X-ray diffraction structure determination and analysis at 1.7 A resolution [Pseudomonas sp.]
Names used: DmpFG [Pseudomonas sp.]

Platt, A.; Shingler, V.; Taylor, S.C.; Williams, P.A. The 4-hydroxy-2-oxovalerate aldolase and acetaldehyde dehydrogenase (acylating) encoded by the nahM and nahO genes of the naphthalene catabolic plasmid pWW60-22 provide further evidence of conservation of meta-cleavage pathway gene sequences (1995), Microbiology, 141, 2223-2233.
Organisms: Pseudomonas putida
Protein: nahM (P51017) (nahKLMO operon; wild-type strain NCIMB9816, gene nahM)
Natural substrates and products: 4-hydroxy-2-oxovalerate -> pyruvate + acetaldehyde (step in a meta pathway)
Substrates and products: 4-hydroxy-2-oxovalerate -> pyruvate + acetaldehyde (enzyme acts stereospecifically on the L-enantiomer); the enzyme acts in an enzyme complex with the aldehyde dehydrogenase, EC 1.2.1.10, which acts on acetaldehyde to form acetyl-CoA
Metals and ions: Mn2+
Specific activity: 0.015-2.3 µmol/min/mg (recombinant enzyme in extracts of different recombinant strains, activity depends on the plasmid vector used for expression and the aldehyde dehydrogenase, EC 1.2.1.10, overview)
pH optimum: 8 (assay at)
Temperature optimum: 25 °C (assay at)
Cloning: DNA and amino acid sequence determination and analysis of the gene nahM from the naphthalene catabolic plasmid pWW60-22 of strain NCIMB9816, gene nahM is organized in the nahNLOMK operon of nahOH genes, genetic organization analysis, overview, overexpression in Escherichia coli strain BL21(DE3) using different plasmid vectors, overview
Names used: HOA

Lee, S.J.; Ko, J.H.; Kang, H.Y.; Lee, Y. Coupled expression of MhpE aldolase and MhpF dehydrogenase in Escherichia coli (2006), Biochem. Biophys. Res. Commun., 346, 1009-1015.
Organisms: Escherichia coli
Substrates and products: 4-hydroxy-2-oxovalerate -> pyruvate + acetaldehyde
Cloning: expressed in Escherichia coli strain BL21
Names used: 4-hydroxy-2-ketovalerate aldolase; MhpE

Wang, W.; Baker, P.; Seah, S.Y. Comparison of two metal-dependent pyruvate aldolases related by convergent evolution: substrate specificity, kinetic mechanism, and substrate channeling (2010), Biochemistry, 49, 3774-3782.
Organisms: Escherichia coli, Paraburkholderia xenovorans, Paraburkholderia xenovorans LB400
Protein: hpcH (Q47098) [Escherichia coli]; bphI (P51015) [Paraburkholderia xenovorans LB400]
Reaction and mechanism: (S)-4-hydroxy-2-oxopentanoate = acetaldehyde + pyruvate (rapid equilibrium random order mechanism) [Escherichia coli]; (S)-4-hydroxy-2-oxopentanoate = acetaldehyde + pyruvate (compulsory order mechanism, with pyruvate binding first) [Paraburkholderia xenovorans]
Substrates and products: BphI exhibits a compulsory order mechanism, with pyruvate binding first. BphI is able to utilize acetaldehyde produced by the reduction of acetyl-CoA catalyzed by the associated aldehyde dehydrogenase, BphJ. This aldehyde is directly channeled from the dehydrogenase to the aldolase active sites, with an efficiency of 84%. The BphJ reductive deacylation reaction increases 4fold when BphI is catalyzing the aldol addition reaction. The BphI-BphJ enzyme complex exhibits unique bidirectionality in substrate channeling and allosteric activation [Paraburkholderia xenovorans LB400]; BphI is able to utilize aldehyde acceptors two to five carbons in length. BphI is able to bind 2-keto acids larger than pyruvate. BphI synthesizes only (4S)-4-hydroxy-2-oxopentanoate from pyruvate and acetaldehyde. BphI is also able to utilize acetaldehyde produced by the reduction of acetyl-CoA catalyzed by the associated aldehyde dehydrogenase, BphJ. This aldehyde is directly channeled from the dehydrogenase to the aldolase active sites, with an efficiency of 84%. The BphJ reductive deacylation reaction increases 4-fold when BphI is catalyzing the aldol addition reaction. The BphI-BphJ enzyme complex exhibits unique bidirectionality in substrate channeling and allosteric activation [Paraburkholderia xenovorans]; HpaI is able to utilize aldehyde acceptors two to five carbons in length, shows broad specificity and has a preference for aldehydes containing longer linear alkyl chains or C2-OH substitutions. HpaI is able to bind 2-keto acids larger than pyruvate, and to utilize both pyruvate and 2-ketobutanoate as carbonyl donors in the aldol addition reaction. HpaI lacks stereospecific control producing racemic mixtures of 4-hydroxy-2-oxopentanoate from pyruvate and acetaldehyde [Escherichia coli]; pyruvate + (R,S)-glyceraldehyde -> ? [Escherichia coli]; pyruvate + acetaldehyde -> (4S)-hydroxy-2-oxopentanoate [Paraburkholderia xenovorans LB400]; pyruvate + acetaldehyde -> (4S)-4-hydroxy-2-oxovalerate [Paraburkholderia xenovorans]; pyruvate + acetaldehyde -> 4-hydroxy-2-oxopentanoate [Escherichia coli]; pyruvate + butyraldehyde -> ? [Paraburkholderia xenovorans, Paraburkholderia xenovorans LB400, Escherichia coli]; pyruvate + glycolaldehyde -> ? [Paraburkholderia xenovorans LB400]; pyruvate + glycolaldehyde -> 4,5-dihydroxy-2-oxo-pentanoic acid [Paraburkholderia xenovorans, Escherichia coli]; pyruvate + isobutyraldehyde -> ? [Paraburkholderia xenovorans, Paraburkholderia xenovorans LB400, Escherichia coli]; pyruvate + pentaldehyde -> ? [Paraburkholderia xenovorans LB400]; pyruvate + propionaldehyde -> ? [Paraburkholderia xenovorans, Paraburkholderia xenovorans LB400, Escherichia coli]; pyruvate + succinic semialdehyde -> (4RS)-4-hydroxy-2-oxoheptane-1,7-dioate (product: racemic product) [Escherichia coli]; pyruvate + succinic semialdehyde -> ? [Paraburkholderia xenovorans]
Metals and ions: Mn2+ [Paraburkholderia xenovorans LB400]
Inhibitors (-): 2-ketobutanoate [Escherichia coli, Paraburkholderia xenovorans, Paraburkholderia xenovorans LB400]; 2-ketopentanoate [Escherichia coli, Paraburkholderia xenovorans, Paraburkholderia xenovorans LB400]; 4-methyl-2-oxopentanoate [Escherichia coli, Paraburkholderia xenovorans, Paraburkholderia xenovorans LB400]; glyoxylate [Escherichia coli, Paraburkholderia xenovorans, Paraburkholderia xenovorans LB400]; pyruvate [Escherichia coli, Paraburkholderia xenovorans, Paraburkholderia xenovorans LB400]
Ki: 0.21 mM for glyoxylate (pH 8.0, 25°C) [Paraburkholderia xenovorans]; 0.21 mM for glyoxylate (in the presence of 0.4 mM NADH, 2 mM Mn2+, 20 units of ADH in 100 mM HEPES buffer, pH 8.0 at 25°C, in a total volume of 1 ml) [Paraburkholderia xenovorans LB400]; 0.34 mM for 2-ketobutanoate (pH 8.0, 25°C) [Paraburkholderia xenovorans]; 0.34 mM for 2-ketobutanoate (in the presence of 0.4 mM NADH, 2 mM Mn2+, 20 units of ADH in 100 mM HEPES buffer, pH 8.0 at 25°C, in a total volume of 1 ml) [Paraburkholderia xenovorans LB400]; 0.4 mM for glyoxylate (pH 8.0, 25°C) [Escherichia coli]; 0.5 mM for 2-ketobutanoate (pH 8.0, 25°C) [Escherichia coli]; 0.51 mM for pyruvate (pH 8.0, 25°C) [Escherichia coli]; 0.55 mM for pyruvate (pH 8.0, 25°C) [Paraburkholderia xenovorans]; 0.55 mM for pyruvate (in the presence of 0.4 mM NADH, 2 mM Mn2+, 20 units of ADH in 100 mM HEPES buffer, pH 8.0 at 25°C, in a total volume of 1 ml) [Paraburkholderia xenovorans LB400]; 1.09 mM for 2-ketopentanoate (pH 8.0, 25°C) [Paraburkholderia xenovorans]; 1.09 mM for 2-ketopentanoate (in the presence of 0.4 mM NADH, 2 mM Mn2+, 20 units of ADH in 100 mM HEPES buffer, pH 8.0 at 25°C, in a total volume of 1 ml) [Paraburkholderia xenovorans LB400]; 2.71 mM for 4-methyl-2-oxopentanoate (pH 8.0, 25°C) [Paraburkholderia xenovorans]; 2.71 mM for 4-methyl-2-oxopentanoate (in the presence of 0.4 mM NADH, 2 mM Mn2+, 20 units of ADH in 100 mM HEPES buffer, pH 8.0 at 25°C, in a total volume of 1 ml) [Paraburkholderia xenovorans LB400]; 3.6 mM for 2-ketopentanoate (pH 8.0, 25°C) [Escherichia coli]; 6.98 mM for 4-methyl-2-oxopentanoate (pH 8.0, 25°C) [Escherichia coli]
KM: 13.4 mM for Butyraldehyde (pH 8.0, 25°C) [Escherichia coli]; 32.9 mM for propionaldehyde (pH 8.0, 25°C) [Escherichia coli]; 33.3 mM for glycolaldehyde (pH 8.0, 25°C) [Escherichia coli]; 62.9 mM for acetaldehyde (pH 8.0, 25°C) [Escherichia coli]; 64.28 mM for acetaldehyde (at 25°C with 120 microg of BphI, 2 mM MnCl2 and 100 mM pyruvate) [Paraburkholderia xenovorans LB400]; 64.8 mM for acetaldehyde (pH 8.0, 25°C) [Paraburkholderia xenovorans]; 73.8 mM for Succinic semialdehyde (pH 8.0, 25°C) [Escherichia coli]; 88.6 mM for (R,S)-glyceraldehyde (pH 8.0, 25°C) [Escherichia coli]; 124.6 mM for glycolaldehyde (pH 8.0, 25°C) [Paraburkholderia xenovorans]; 124.6 mM for glycolaldehyde (at 25°C with 120 microg of BphI, 2 mM MnCl2 and 100 mM pyruvate) [Paraburkholderia xenovorans LB400]; 135.9 mM for propionaldehyde (pH 8.0, 25°C) [Paraburkholderia xenovorans]; 135.9 mM for propionaldehyde (at 25°C with 120 microg of BphI, 2 mM MnCl2 and 100 mM pyruvate) [Paraburkholderia xenovorans LB400]
kcat: 0.4 s-1 for glycolaldehyde (pH 8.0, 25°C) [Paraburkholderia xenovorans]; 0.4 s-1 for glycolaldehyde (at 25°C with 120 microg of BphI, 2 mM MnCl2 and 100 mM pyruvate) [Paraburkholderia xenovorans LB400]; 0.86 s-1 for acetaldehyde (pH 8.0, 25°C) [Paraburkholderia xenovorans]; 0.86 s-1 for acetaldehyde (at 25°C with 120 microg of BphI, 2 mM MnCl2 and 100 mM pyruvate) [Paraburkholderia xenovorans LB400]; 1.79 s-1 for propionaldehyde (pH 8.0, 25°C) [Paraburkholderia xenovorans]; 1.79 s-1 for propionaldehyde (at 25°C with 120 microg of BphI, 2 mM MnCl2 and 100 mM pyruvate) [Paraburkholderia xenovorans LB400]; 5.6 s-1 for (R,S)-glyceraldehyde (pH 8.0, 25°C) [Escherichia coli]; 64.9 s-1 for Succinic semialdehyde (pH 8.0, 25°C) [Escherichia coli]; 132.5 s-1 for Butyraldehyde (pH 8.0, 25°C) [Escherichia coli]; 175.5 s-1 for glycolaldehyde (pH 8.0, 25°C) [Escherichia coli]; 205.4 s-1 for acetaldehyde (pH 8.0, 25°C) [Escherichia coli]; 358.4 s-1 for propionaldehyde (pH 8.0, 25°C) [Escherichia coli]
kcat/KM: 0.00047 mM-1 s-1 for pentaldehyde (at 25°C with 120 microg of BphI, 2 mM MnCl2 and 100 mM pyruvate) [Paraburkholderia xenovorans LB400]; 0.0005 mM-1 s-1 for Isobutyraldehyde (at 25°C with 120 microg of BphI, 2 mM MnCl2 and 100 mM pyruvate) [Paraburkholderia xenovorans LB400]; 0.00219 mM-1 s-1 for Butyraldehyde (at 25°C with 120 microg of BphI, 2 mM MnCl2 and 100 mM pyruvate) [Paraburkholderia xenovorans LB400]; 0.0037 mM-1 s-1 for glycolaldehyde (at 25°C with 120 microg of BphI, 2 mM MnCl2 and 100 mM pyruvate) [Paraburkholderia xenovorans LB400]; 0.0132 mM-1 s-1 for propionaldehyde (at 25°C with 120 microg of BphI, 2 mM MnCl2 and 100 mM pyruvate) [Paraburkholderia xenovorans LB400]; 0.0134 mM-1 s-1 for acetaldehyde (at 25°C with 120 microg of BphI, 2 mM MnCl2 and 100 mM pyruvate) [Paraburkholderia xenovorans LB400]; 0.063 mM-1 s-1 for (R,S)-glyceraldehyde (pH 8.0, 25°C) [Escherichia coli]; 0.5 mM-1 s-1 for Succinic semialdehyde (pH 8.0, 25°C) [Paraburkholderia xenovorans]; 2.19 mM-1 s-1 for Butyraldehyde (pH 8.0, 25°C) [Paraburkholderia xenovorans]; 3.3 mM-1 s-1 for acetaldehyde (pH 8.0, 25°C) [Escherichia coli]; 3.7 mM-1 s-1 for glycolaldehyde (pH 8.0, 25°C) [Paraburkholderia xenovorans]; 5.27 mM-1 s-1 for glycolaldehyde (pH 8.0, 25°C) [Escherichia coli]; 9.9 mM-1 s-1 for Butyraldehyde (pH 8.0, 25°C) [Escherichia coli]; 10.9 mM-1 s-1 for propionaldehyde (pH 8.0, 25°C) [Escherichia coli]; 13.2 mM-1 s-1 for propionaldehyde (pH 8.0, 25°C) [Paraburkholderia xenovorans]; 13.4 mM-1 s-1 for acetaldehyde (pH 8.0, 25°C) [Paraburkholderia xenovorans]; 22.5 mM-1 s-1 for Succinic semialdehyde (pH 8.0, 25°C) [Escherichia coli]
Cloning: overexpressed [Paraburkholderia xenovorans LB400]
Names used: BphI [Paraburkholderia xenovorans, Paraburkholderia xenovorans LB400]; pyruvate aldolase [Paraburkholderia xenovorans LB400]

Baker, P.; Carere, J.; Seah, S.Y. Probing the molecular basis of substrate specificity, stereospecificity, and catalysis in the class II pyruvate aldolase, BphI (2011), Biochemistry, 50, 3559-3569.
Organisms: Paraburkholderia xenovorans
Substrates and products: (4R)-4-hydroxy-2-oxopentanoate <=> acetaldehyde + pyruvate; (4S)-4-hydroxy-2-oxopentanoate <=> acetaldehyde + pyruvate; butyraldehyde + pyruvate <=> 4-hydroxy-2-oxoheptanoate; hexaldehyde + pyruvate <=> 4-hydroxy-2-oxononanoate; pentaldehyde + pyruvate <=> 4-hydroxy-2-oxooctanoate; propionaldehyde + pyruvate <=> 4-hydroxy-2-oxohexanoate
KM: 0.012 mM for (4R)-4-hydroxy-2-oxopentanoate (Y290S mutant protein, pH 8.0, 25°C); 0.013 mM for (4S)-4-hydroxy-2-oxopentanoate (Y290F mutant protein, pH 8.0, 25°C); 0.013 mM for (4R)-4-hydroxy-2-oxopentanoate (Y290F mutant protein, pH 8.0, 25°C); 0.013 mM for (4S)-4-hydroxy-2-oxopentanoate (Y290S mutant protein, pH 8.0, 25°C); 0.089 mM for (4S)-4-hydroxy-2-oxopentanoate (wild type protein, pH 8.0, 25°C); 0.222 mM for (4S)-4-hydroxy-2-oxopentanoate (H20A mutant protein, pH 8.0, 25°C); 0.228 mM for (4S)-4-hydroxy-2-oxopentanoate (H20S mutant protein, pH 8.0, 25°C); 11 mM for pyruvate (aldol addition reaction with propionaldehyde, L89A mutant protein, pH 8.0, 25°C); 13 mM for pyruvate (aldol addition reaction with propionaldehyde, wild type protein, pH 8.0, 25°C); 16.8 mM for propionaldehyde (L87A mutant protein, pH 8.0, 25°C); 20.2 mM for pyruvate (aldol addition reaction with propionaldehyde, L87A mutant protein, pH 8.0, 25°C); 24.8 mM for pentaldehyde (L89A mutant protein, pH 8.0, 25°C); 33.3 mM for pentaldehyde (L87A/L89A mutant protein, pH 8.0, 25°C); 40.2 mM for propionaldehyde (L89A mutant protein, pH 8.0, 25°C); 49.2 mM for Butyraldehyde (L89A mutant protein, pH 8.0, 25°C); 64.2 mM for acetaldehyde (wild type protein, pH 8.0, 25°C); 80.5 mM for acetaldehyde (L89A mutant protein, pH 8.0, 25°C); 136 mM for propionaldehyde (wild type protein, pH 8.0, 25°C); 289 mM for Butyraldehyde (L87A/L89A mutant protein, pH 8.0, 25°C); 323 mM for Butyraldehyde (L87A mutant protein, pH 8.0, 25°C)
kcat: 0.089 s-1 for (4S)-4-hydroxy-2-oxopentanoate (H20S mutant protein, pH 8.0, 25°C); 0.099 s-1 for (4S)-4-hydroxy-2-oxopentanoate (H20A mutant protein, pH 8.0, 25°C); 0.13 s-1 for pentaldehyde (L87A/L89A mutant protein, pH 8.0, 25°C); 0.131 s-1 for (4R)-4-hydroxy-2-oxopentanoate (Y290F mutant protein, pH 8.0, 25°C); 0.132 s-1 for (4S)-4-hydroxy-2-oxopentanoate (Y290F mutant protein, pH 8.0, 25°C); 0.17 s-1 for (4R)-4-hydroxy-2-oxopentanoate (Y290S mutant protein, pH 8.0, 25°C); 0.171 s-1 for (4S)-4-hydroxy-2-oxopentanoate (Y290S mutant protein, pH 8.0, 25°C); 0.26 s-1 for Butyraldehyde (L87A mutant protein, pH 8.0, 25°C); 0.29 s-1 for propionaldehyde (L87A mutant protein, pH 8.0, 25°C); 0.3 s-1 for Butyraldehyde (L87A/L89A mutant protein, pH 8.0, 25°C); 0.32 s-1 for pyruvate (aldol addition reaction with propionaldehyde, L87A mutant protein, pH 8.0, 25°C); 0.58 s-1 for pentaldehyde (L89A mutant protein, pH 8.0, 25°C); 0.63 s-1 for propionaldehyde (L89A mutant protein, pH 8.0, 25°C); 0.64 s-1 for pyruvate (aldol addition reaction with propionaldehyde, L89A mutant protein, pH 8.0, 25°C); 0.64 s-1 for Butyraldehyde (L89A mutant protein, pH 8.0, 25°C); 0.86 s-1 for acetaldehyde (wild type protein, pH 8.0, 25°C); 0.94 s-1 for acetaldehyde (L89A mutant protein, pH 8.0, 25°C); 1.2 s-1 for pyruvate (aldol addition reaction with propionaldehyde, wild type protein, pH 8.0, 25°C); 1.79 s-1 for propionaldehyde (wild type protein, pH 8.0, 25°C); 4.07 s-1 for (4S)-4-hydroxy-2-oxopentanoate (wild type protein, pH 8.0, 25°C)
kcat/KM: 0.00001 mM-1 s-1 for hexaldehyde (L87A mutant protein, pH 8.0, 25°C); 0.00001 mM-1 s-1 for hexaldehyde (L87A/L89A mutant protein, pH 8.0, 25°C); 0.00001 mM-1 s-1 for hexaldehyde (wild type protein, pH 8.0, 25°C); 0.00013 mM-1 s-1 for hexaldehyde (L89A mutant protein, pH 8.0, 25°C); 0.00033 mM-1 s-1 for pentaldehyde (L87A mutant protein, pH 8.0, 25°C); 0.00042 mM-1 s-1 for acetaldehyde (L87A mutant protein, pH 8.0, 25°C); 0.00047 mM-1 s-1 for pentaldehyde (wild type protein, pH 8.0, 25°C); 0.00049 mM-1 s-1 for acetaldehyde (L87A/L89A mutant protein, pH 8.0, 25°C); 0.00079 mM-1 s-1 for Butyraldehyde (L87A mutant protein, pH 8.0, 25°C); 0.00104 mM-1 s-1 for Butyraldehyde (L87A/L89A mutant protein, pH 8.0, 25°C); 0.00219 mM-1 s-1 for Butyraldehyde (wild type protein, pH 8.0, 25°C); 0.0038 mM-1 s-1 for pentaldehyde (L87A/L89A mutant protein, pH 8.0, 25°C); 0.00673 mM-1 s-1 for propionaldehyde (L87A/L89A mutant protein, pH 8.0, 25°C); 0.0117 mM-1 s-1 for acetaldehyde (L89A mutant protein, pH 8.0, 25°C); 0.012 mM-1 s-1 for (4S)-4-hydroxy-2-oxopentanoate (R16K mutant protein, pH 8.0, 25°C); 0.0129 mM-1 s-1 for Butyraldehyde (L89A mutant protein, pH 8.0, 25°C); 0.0132 mM-1 s-1 for propionaldehyde (wild type protein, pH 8.0, 25°C); 0.0134 mM-1 s-1 for acetaldehyde (wild type protein, pH 8.0, 25°C); 0.0156 mM-1 s-1 for propionaldehyde (L89A mutant protein, pH 8.0, 25°C); 0.0159 mM-1 s-1 for pyruvate (aldol addition reaction with propionaldehyde, L87A mutant protein, pH 8.0, 25°C); 0.0175 mM-1 s-1 for propionaldehyde (L87A mutant protein, pH 8.0, 25°C); 0.0233 mM-1 s-1 for pentaldehyde (L89A mutant protein, pH 8.0, 25°C); 0.0587 mM-1 s-1 for pyruvate (aldol addition reaction with propionaldehyde, L89A mutant protein, pH 8.0, 25°C); 0.0915 mM-1 s-1 for pyruvate (aldol addition reaction with propionaldehyde, wild type protein, pH 8.0, 25°C); 0.34 mM-1 s-1 for (4S)-4-hydroxy-2-oxopentanoate (H20S mutant protein, pH 8.0, 25°C); 0.45 mM-1 s-1 for (4S)-4-hydroxy-2-oxopentanoate (H20A mutant protein, pH 8.0, 25°C); 10.4 mM-1 s-1 for (4R)-4-hydroxy-2-oxopentanoate (Y290F mutant protein, pH 8.0, 25°C); 12.6 mM-1 s-1 for (4S)-4-hydroxy-2-oxopentanoate (Y290F mutant protein, pH 8.0, 25°C); 13.4 mM-1 s-1 for (4S)-4-hydroxy-2-oxopentanoate (Y290S mutant protein, pH 8.0, 25°C); 14.1 mM-1 s-1 for (4R)-4-hydroxy-2-oxopentanoate (Y290S mutant protein, pH 8.0, 25°C); 44.7 mM-1 s-1 for (4S)-4-hydroxy-2-oxopentanoate (wild type protein, pH 8.0, 25°C)
Function: physiological function (polychlorinated biphenyl degradation pathway)
Variants: H20A (decrease in kcat/Km value); H20S (decrease in kcat/Km value); L87A (3-fold reduction in kcat/Km); L87A/L89A (improved specificity for aldehydes at least four carbons in length); L89A (kcat/Km similar to wild type); R16A (no detectable activity); R16K (increased Km value for 4-hydroxy-2-oxopentanoate); Y290F (lower kcat value); Y290S (lower kcat value)
pH optimum: 8.5
pH range: 6.5-8.5
Cloning: expressed in Escherichia coli BL21(lambdaDE3)
Names used: class II pyruvate aldolase BphI

Baker, P.; Carere, J.; Seah, S.Y. Substrate specificity, substrate channeling, and allostery in BphJ: an acylating aldehyde dehydrogenase associated with the pyruvate aldolase BphI (2012), Biochemistry, 51, 4558-4567.
Organisms: Paraburkholderia xenovorans
Substrates and products: (S)-4-hydroxy-2-oxopentanoate -> ethanal + pyruvate; BphJ forms a heterotetrameric complex with BphI that channels aldehydes produced in the aldol cleavage reaction to the dehydrogenase via a molecular tunnel
Cofactors: NADH (BphI is activated in the presence of the BphJ cofactor, NADH, by about 5fold)
Activators (+): BphJ (the aldehyde dehydrogenase BphJ coordinates the catalytic activity of BphI through allostery rather than through aldehyde channeling)
KM: 0.089 mM for (S)-4-hydroxy-2-oxopentanoate (in the presence of NADH, in 100 mM HEPES pH 8.0, at 25°C); 0.158 mM for (S)-4-hydroxy-2-oxopentanoate (in the absence of NADH, in 100 mM HEPES pH 8.0, at 25°C)
kcat: 0.79 s-1 for (S)-4-hydroxy-2-oxopentanoate (in the absence of NADH, in 100 mM HEPES pH 8.0, at 25°C); 4.07 s-1 for (S)-4-hydroxy-2-oxopentanoate (in the presence of NADH, in 100 mM HEPES pH 8.0, at 25°C)
Cloning: expressed in Escherichia coli
Names used: BphI

Carere, J.; McKenna, S.E.; Kimber, M.S.; Seah, S.Y. Characterization of an aldolase-dehydrogenase complex from the cholesterol degradation pathway of Mycobacterium tuberculosis (2013), Biochemistry, 52, 3502-3511.
Organisms: Mycobacterium tuberculosis, Mycobacterium tuberculosis H37Rv
Protein: hsaF (P9WMK5) [Mycobacterium tuberculosis, Mycobacterium tuberculosis H37Rv]
Natural substrates and products: (S)-4-hydroxy-2-oxohexanoate -> propanal + pyruvate [Mycobacterium tuberculosis, Mycobacterium tuberculosis H37Rv]; (S)-4-hydroxy-2-oxopentanoate -> ethanal + pyruvate [Mycobacterium tuberculosis, Mycobacterium tuberculosis H37Rv]
Metals and ions: Mn2+ (the specific activity is highest with Mn2+ (100%)) [Mycobacterium tuberculosis]; not stimulated by Ca2+, Cd2+, Zn2+, and Cu2+ [Mycobacterium tuberculosis]; Ni2+ (15.4% activity with 1 mM Ni2+ compared to Mn2+) [Mycobacterium tuberculosis]; Ni2+ (35.1% activity with 1 mM Mg2+ compared to Mn2+) [Mycobacterium tuberculosis]; Ni2+ (59.5% activity with 1 mM Co2+ compared to Mn2+) [Mycobacterium tuberculosis]; Ni2+ (76% activity with 1 mM Ni2+ compared to Mn2+) [Mycobacterium tuberculosis]
Activators (+): HsaG (the enzyme is active only in complex with the dehydrogenase HsaG) [Mycobacterium tuberculosis]
KM: 0.0044 mM for (S)-4-hydroxy-2-oxopentanoate (in 100 mM HEPES (pH 8.0), 0.4 mM NADH, 1 mM MgCl2, at 25°C) [Mycobacterium tuberculosis]; 0.0048 mM for (S)-4-hydroxy-2-oxohexanoate (in 100 mM HEPES (pH 8.0), 0.4 mM NADH, 1 mM MgCl2, at 25°C) [Mycobacterium tuberculosis]
kcat: 0.38 s-1 for (S)-4-hydroxy-2-oxohexanoate (in 100 mM HEPES (pH 8.0), 1 mM MgCl2, at 25°C) [Mycobacterium tuberculosis]; 0.41 s-1 for (S)-4-hydroxy-2-oxopentanoate (in 100 mM HEPES (pH 8.0), 1 mM MgCl2, at 25°C) [Mycobacterium tuberculosis]
kcat/KM: 79.1 mM-1 s-1 for (S)-4-hydroxy-2-oxohexanoate (in 100 mM HEPES (pH 8.0), 0.4 mM NADH, 1 mM MgCl2, at 25°C) [Mycobacterium tuberculosis]; 93.1 mM-1 s-1 for (S)-4-hydroxy-2-oxopentanoate (in 100 mM HEPES (pH 8.0), 0.4 mM NADH, 1 mM MgCl2, at 25°C) [Mycobacterium tuberculosis]
Subunits: homodimer (2 * 38000, SDS-PAGE) [Mycobacterium tuberculosis]
Molecular weight: 38000 Da (2 * 38000, SDS-PAGE) [Mycobacterium tuberculosis]; 67000 Da (gel filtration) [Mycobacterium tuberculosis]
Crystal structure: in complex with HsaG, sitting drop vapor diffusion method, using 18% (w/v) PEG 4000, 0.2 M MgCl2, 0.1 M Tris pH 8.5, 10% glycerol, and 10 mM sodium oxalate [Mycobacterium tuberculosis]
Cloning: expressed in Escherichia coli [Mycobacterium tuberculosis]
Purification: Ni2+-NTA column chromatography [Mycobacterium tuberculosis]
Names used: HsaF [Mycobacterium tuberculosis]

Smith, N.E.; Vrielink, A.; Attwood, P.V.; Corry, B. Binding and channeling of alternative substrates in the enzyme DmpFG: a molecular dynamics study (2014), Biophys. J., 106, 1681-1690.
Organisms: Pseudomonas sp., Pseudomonas sp. CF 600
Protein: dmpG (P51016) (dmpG) [Pseudomonas sp., Pseudomonas sp. CF 600]
Natural substrates and products: 4-hydroxy-2-oxovalerate -> acetaldehyde + pyruvate (physiological substrate) [Pseudomonas sp., Pseudomonas sp. CF 600]; DmpFG is a bifunctional enzyme comprised of an aldolase subunit, DmpG, and a dehydrogenase subunit, DmpF. The aldehyde intermediate produced by the aldolase is channeled directly through a buried molecular channel in the protein structure from the aldolase to the dehydrogenase active site. Binding and channeling of alternative substrates in the enzyme DmpFG, molecular dynamics, overview [Pseudomonas sp., Pseudomonas sp. CF 600]
Substrates and products: 4-hydroxy-2-oxo-4-benzylbutanoate -> benzaldehyde + pyruvate [Pseudomonas sp.]; 4-hydroxy-2-oxo-isoheptanoate -> isobutyraldehyde + pyruvate [Pseudomonas sp.]; 4-hydroxy-2-oxoheptanoate -> butyraldehyde + pyruvate [Pseudomonas sp.]; 4-hydroxy-2-oxohexanoate -> propionaldehyde + pyruvate [Pseudomonas sp., Pseudomonas sp. CF 600]; 4-hydroxy-2-oxovalerate -> acetaldehyde + pyruvate (physiological substrate, the R and the S forms are both accommodated within the DmpG active site) [Pseudomonas sp., Pseudomonas sp. CF 600]; substrate specificity, substrate docking into the active site and modeling, binding structures, overview [Pseudomonas sp., Pseudomonas sp. CF 600]
Function: metabolism (DmpFG catalyzes the final two steps of the meta-cleavage pathway of catechol and its methylated substituents. This pathway breaks down toxic waste products such as naphthalenes, salicylates, and benzoates to harmless metabolites) [Pseudomonas sp.]
Subunits: DmpFG is a microbial enzyme comprised of two subunits DmpG and DmpF [Pseudomonas sp.]
Names used: 4-hydroxy-2-ketovalerate aldolase-aldehyde dehydrogenase (acylation) [Pseudomonas sp.]; DmpFG [Pseudomonas sp.]